shank3b (ZFIN:ZDB-GENE-041210-74)
Organism: Danio rerio
Type: Gene Ontology causal activity model

Annotated activities:
- shank3b acts causally upstream of or within intestinal motility [genetic interaction: PMID 30733854]